CPD-20511 (cpd37183) in ModelSEED biochemistry

formula C15H16N2O11PR2S, charge -1; SMILES *[NH2+][C@@H](CSC(=O)c1cc(C(=O)[O-])c[n+]([C@@H]2O[C@H](COP(=O)([O-])[O-])[C@@H](O)[C@H]2O)c1)C(*)=O

Synonyms: S-(P2CMNyl)-L-cysteine(2-) residue; S-[5-carboxy-1-(5-O-phospho-beta-D-ribofuranosyl)pyridinium-3-carbonyl]-L-cysteine residue; a [LarE]-S-[5-carboxy-1-(5-O-phosphono-beta-D-ribofuranosyl)pyridin-1-ium-3-carbonyl]-L-cysteine

MetaCyc CPD-20511; ChEBI 137356

Formed in:
- L-Cysteine-Desulfurases + 5-carboxy-1-(5-O-phospho-beta-D-ribofuranosyl)pyridin-1-ium-3-carbonyl adenylate <=> AMP + H+ + CPD-20511 (rxn41707)
Consumed in:
- CPD-20511 <=> 2 H+ + Thyroglobulin-aminoacrylates + PCTMN (rxn44676)